Regulon: RbkR regulon
Species: Ferroglobus placidus DSM 10642
Database: RegPrecise 3
Biological process: Riboflavin biosynthesis
Effector: Flavin mononucleotide
Regulator family: [Other]
Regulator locus tag: Ferp_0920
Regulog: RbkR - Archaeoglobales
Regulator type: Transcription factor
Size: 3 genes in 2 operons
Method: comparative genomics reconstruction; positions are relative to the first gene's start codon

Regulated operons:
Operon ribBA
  Site: TTTGAGAAAAATCTCAAA at 12 (score 6)
  ribBA (Ferp_1619): 3,4-dihydroxy-2-butanone 4-phosphate synthase / GTP cyclohydrolase II (EC 3.5.4.25)
Operon rbkR-ribB
  Site: TCTGAGAAGCATCTCATT at -27 (score 5.6)
  rbkR (Ferp_0920): DNA-binding HTH domain in riboflavin kinase / CTP-dependent archaeal riboflavin kinase
  ribB (Ferp_0919): 3,4-dihydroxy-2-butanone 4-phosphate synthase
